As a biomarker for gastric cancer, circPTPN22 regulates the progression of gastric cancer through the EMT pathway
As a biomarker for gastric cancer, circPTPN22 regulates the progression of gastric cancer through the EMT pathway. Shuo Ma, et al. Cancer Cell Int. 2021;21:44. PMC7802183, F7

CircPTPN22 affects the mechanism of GC. a The network of circPTPN22 binding miRNAs. b Schematic diagram of circPTPN22 binding with miRNAs (has_miR_665, has_miR_659, and has_miR_513a_3p)

Automatic matches of the figure's words to Homo sapiens gene names (unchecked): NMNAT2, B3GALT2, SPZ1, RIC3, CNR1, NPFF, NR5A2, ZNF549, SH2D1A, AK4, SYT2, UCMA, LPP, RGS4, PARP11, CSTB, SPDYE3, GNG12, SACK1F, TP53, DCTN3, DEFA4, RADIL, ZNF23, PRKCE, SLC6A17, ELN, PDX1, LINC00632, SPANXN5, CLCN2, OCSTAMP, ELAC1, TIMD4, DBI, ARL15, IFNA7, IFNA17, FBL, KIR3DX1, PAX5, TPTE, PCDHGA7, APPL1, LRRC4C, HIRIP3, APOH, NDUFB8, BBX, PLEKHG7
Automatic matches of the figure's words to Mus musculus gene names (unchecked): Nmnat2, B3galt2, Spz1, Ric3, Cnr1, Npff, Nr5a2, Sh2d1a, Ak4, Syt2, Ucma, Lpp, Rgs4, Parp11, Cstb, Gng12, Sack1f, Dctn3, Defa4, Radil, Prkce, Slc6a17, Eln, Pdx1, Clcn2, Ocstamp, Elac1, Timd4, Dbi, Arl15, Ifna7, Fbl, Pax5, Tpte, Pcdhga7, Appl1, Lrrc4c, Hirip3, Apoh, Ndufb8, Bbx, Loca1, sps, st
